A compound

Properties
- Formula: C15H14O3
- Exact mass: 242.0943
- Mol weight: 242.27

Classification
- Phytochemical compounds > Others > Naphthoquinones > alpha-Naphthoquinones

The compound described above: Lapachol
KEGG compound C10366

Cross-references
- CAS: 84-79-7
- PubChem: 12552
- ChEBI: 6377
- KNApSAcK: C00002835
- J-GLOBAL: J4.900J
